# PEX11, Pex11p (Saccharomyces cerevisiae S288c)

Lipid-related gene in the LIPID MAPS Proteome Database (LMP006846). Gene ID 854018. UniProt Q12462.

Synonyms: PMP24; PMP27
Function: Involved in peroxisomal proliferation. Promotes peroxisome division and biogenesis. {ECO:0000269 PubMed:14517321, ECO:0000269 PubMed:14517338, ECO:0000269 PubMed:21441307}.
Similarity: Belongs to the peroxin-11 family
Similarity: Belongs to the peroxin-11 family. {ECO:0000305}.
Subcellular Location: Peroxisome membrane {ECO:0000269 PubMed:14517338, ECO:0000269 PubMed:14562095}; Peripheral membrane protein {ECO:0000269 PubMed:14517338, ECO:0000269 PubMed:14562095}.
Subcellular Location: Peroxisome membrane ; Peripheral membrane protein {ECO:0000269 PubMed:14517338, ECO:0000269 PubMed:14562095}.
Subunit: Homooligomer. Interacts with PEX34. {ECO:0000269 PubMed:14517321, ECO:0000269 PubMed:14517338, ECO:0000269 PubMed:21441307}.
Reactome pathways: Fatty acid, triacylglycerol, and ketone body metabolism; Metabolism; Metabolism of lipids and lipoproteins; PPARA activates gene expression; Regulation of lipid metabolism by Peroxisome proliferator-activated receptor alpha (PPARalpha)
GO process: fatty acid oxidation (IMP); peroxisome fission (IDA); peroxisome organization (ISS); regulation of peroxisome size (IDA); signal transduction (ISS)
GO component: endoplasmic reticulum (IDA); integral component of peroxisomal membrane (ISS); peroxisomal importomer complex (IDA); peroxisomal membrane (IDA); peroxisome (IDA)
Domains: PEX11